Relations of Homo sapiens KCNC3 in Comparative Toxicogenomics Database, through Pathway Commons
Pathway Commons computed the links between genes from records about chemicals. Many just mean that two genes share a chemical or a treatment in the cited papers.

KCNC3 has its expression controlled by NOG [PMID 27188386].
KCNC3 is affected by 4,4'-sulfonyldiphenol [PMID 27685785]; N(alpha)-methyl-L-tryptophan [PMID 31054353]; T-2 toxin [PMID 34581912]; aristolochic acid A [PMID 33212167]; arsenite(3-) [PMID 23974009]; benzo[a]pyrene [PMID 27901495]; birabresib [PMID 35486664]; butanal [PMID 26079696]; dicrotophos [PMID 28302478]; dorsomorphin [PMID 27188386]; hydrogen peroxide [PMID 18951874]; paracetamol [PMID 29067470, 33387578]; pentanal [PMID 26079696]; theophylline [PMID 18951874]; urethane [PMID 28818685]; valproic acid [PMID 26272509, 27188386].